ASNS (Homo sapiens): relations recorded in Comparative Toxicogenomics Database
Gene-to-gene relations here were derived automatically, often by joining two papers through a shared chemical. They need not mean that one gene acts on the other.

ASNS has its expression controlled by ESR1 [PMID 20884965]; FGF2 [PMID 37664457]; NOG [PMID 27188386]; TGFB1 [PMID 30165855].
ASNS has its state changed by OGA.
ASNS is affected by 1-naphthyl isothiocyanate [PMID 17175557, 25380136]; 1-nitropyrene [PMID 19041380]; 17alpha-ethynylestradiol [PMID 20170705, 26865667]; 17beta-estradiol [PMID 15757668, 16514628, 20106945, 30165855, 31614463, 32145629]; 17beta-hydroxy-17-methylestra-4,9,11-trien-3-one [PMID 17152098]; 2,2',4,4'-Tetrabromodiphenyl ether [PMID 19095052]; 2,3,7,8-tetrachlorodibenzodioxine [PMID 20106945, 21632981]; 2,3-dimethoxynaphthalene-1,4-dione [PMID 17547211]; 3,3',4,4'-tetrachlorobiphenyl [PMID 20638727]; 3,3',5,5'-tetrabromobisphenol A [PMID 33476716]; 6alpha-methylprednisolone [PMID 19192274]; 8-Br-cAMP [PMID 22079614]; Arsenic Trioxide [PMID 17547211, 24356939, 25419056]; Bisphenol B [PMID 34186270]; CGP 52608 [PMID 28238834]; Copper [PMID 20971185, 24690739]; Dasatinib [PMID 20579391]; Delta(9)-tetrahydrocannabinol [PMID 18454173, 26504004]; Didecyldimethylammonium [PMID 32763356]; Glucose [PMID 17409444]; L-ascorbic acid [PMID 19197388]; Licochalcone B [PMID 33647349]; N(6)-dimethylallyladenine [PMID 16129123]; N(alpha)-methyl-L-tryptophan [PMID 31054353]; N-Nitrosopyrrolidine [PMID 32234424].
ASNS is affected by N-methyl-4-phenylpyridinium [PMID 24806433, 24810058, 28801915]; N-nitrosodimethylamine [PMID 17547211, 25380136]; Resveratrol [PMID 12002526, 12569576, 25905778]; S-(1,2-dichlorovinyl)-L-cysteine [PMID 33725128, 36576512]; Silver [PMID 26014281]; T-2 toxin [PMID 31863870, 34581912]; Tanshinone I [PMID 15849732]; Zinc deficiency [PMID 18593933]; acrylamide [PMID 32763439]; adefovir pivoxil [PMID 25596134]; afimoxifene [PMID 16514628]; aflatoxin B1 [PMID 19770486, 20106945, 21632981, 22100608]; all-trans-retinoic acid [PMID 33167477]; amiodarone [PMID 17175557, 17567588, 36586010]; amitriptyline [PMID 15342952, 17175557, 17567588]; ampicillin [PMID 21632981]; antimycin A [PMID 33512557]; atrazine [PMID 22378314, 31315571]; avobenzone [PMID 31016361]; azathioprine [PMID 19192274]; azoxystrobin [PMID 33512557]; belinostat [PMID 27188386]; benzatropine [PMID 34122009]; benzo[a]pyrene [PMID 20106945, 21632981, 24356939, 27901495, 32717239]; benzo[a]pyrene diol epoxide I [PMID 19150397].
ASNS is affected by beta-naphthoflavone [PMID 17175557, 32858204]; bexarotene [PMID 17178900]; bisphenol A [PMID 19490990, 20170705, 20678512, 21786754, 25047013, 25181051 and 10 more]; boron molecular entity [PMID 30684454]; butan-1-ol [PMID 29432896]; butanal [PMID 26079696]; cadmium dichloride [PMID 25596134, 25993096]; caffeine [PMID 18444173]; cannabidiol [PMID 26504004]; carbamazepine [PMID 25979313]; chloroacetaldehyde [PMID 25596134]; chloropicrin [PMID 26352163]; chlorpromazine [PMID 17175557]; chromium atom [PMID 17547211]; cidofovir anhydrous [PMID 25596134]; cisplatin [PMID 27594783]; clodronic acid [PMID 25596134]; clomipramine [PMID 17175557]; clozapine [PMID 15342952, 17175557, 36482696]; copper(II) oxide [PMID 22077320]; copper(II) sulfate [PMID 19549813]; cyclophosphamide [PMID 24356939]; cyclosporin A [PMID 19159671, 19770486, 20106945, 21632981, 22147139, 25224403 and 5 more]; deguelin [PMID 33512557]; deoxynivalenol [PMID 31863870].
ASNS is affected by dexamethasone [PMID 22733784, 25047013]; diazinon [PMID 24356939]; diclofenac [PMID 19192274, 35537566]; dicrotophos [PMID 28302478]; dimethylarsinous acid [PMID 23487506, 23876855]; dioxygen [PMID 25596134]; disodium selenite [PMID 24383545]; disulfiram [PMID 24690739]; dorsomorphin [PMID 27188386]; doxepin [PMID 17567588]; ellagic acid [PMID 12002526]; entinostat [PMID 26272509, 27188386]; enzyme inhibitor [PMID 23301498]; erythromycin A [PMID 17175557]; ethanol [PMID 29432896]; fenofibrate [PMID 25596134]; fenpyroximate [PMID 33512557]; flecainide [PMID 15342952, 17175557]; fluoxetine [PMID 15342952, 17175557, 17567588]; formaldehyde [PMID 27664576]; fulvestrant [PMID 16514628]; genistein [PMID 15757668, 18444173, 20884965, 26865667]; glycidyl methacrylate [PMID 36641056]; haloperidol [PMID 17175557]; hexachlorocyclohexane [PMID 24356939].
ASNS is affected by hydroquinone [PMID 31256213]; ibuprofen [PMID 25596134]; ifosfamide [PMID 25596134]; imipramine [PMID 15342952, 17567588]; indometacin [PMID 17401462, 36868495]; ivermectin [PMID 32959892]; ketoconazole [PMID 15342952, 17175557]; lamivudine [PMID 15784690]; lead(0) [PMID 37386098]; leflunomide [PMID 28988120]; loratadine [PMID 15342952, 17567588]; lucanthone [PMID 21148553]; luteolin [PMID 32407927]; mercury dibromide [PMID 26272509, 27188386]; methotrexate [PMID 19192274]; methylarsonous acid [PMID 23876855, 24625837]; methylmercury chloride [PMID 23179753, 26272509, 27188386, 28001369]; methylparaben [PMID 31745603]; mono(2-ethylhexyl) phthalate [PMID 36695872]; nickel dichloride [PMID 17312168, 17547211]; nobiletin [PMID 23321314]; ochratoxin A [PMID 24356939, 30559759]; oxaliplatin [PMID 17762391, 25729387]; p-chloromercuribenzoic acid [PMID 26272509, 27188386]; panobinostat [PMID 26272509, 27188386].
ASNS is affected by paracetamol [PMID 17562736, 18544908, 21420995, 25458485, 29067470, 30008028 and 2 more]; paraquat [PMID 32680482, 34097952, 35182771]; pentamidine [PMID 15342952]; pentanal [PMID 26079696]; perfluorononanoic acid [PMID 32588087]; perfluorooctane-1-sulfonic acid [PMID 32588087]; perfluorooctanoic acid [PMID 16221955, 19162173, 25868421, 32588087, 36326898]; perhexiline [PMID 17175557]; phenobarbital [PMID 17175557, 19482888]; phenylmercury acetate [PMID 26272509, 27188386]; picoxystrobin [PMID 33512557]; pinostrobin [PMID 37777166]; piroxicam [PMID 21858171]; potassium bromate [PMID 30008028]; potassium dichromate [PMID 17547211, 23718831]; prednisolone [PMID 19192274]; progesterone [PMID 18037150, 21795739]; prothioconazole [PMID 35048155]; pyrimidifen [PMID 33512557]; quinidine [PMID 15342952]; raloxifene hydrochloride [PMID 16514628]; ribonucleotide; rotenone [PMID 24810058, 28374803, 33512557, 36586010]; sertraline [PMID 15342952, 17567588]; silver molecular entity [PMID 29703973].
ASNS is affected by sodium arsenate [PMID 12727804]; sodium arsenite [PMID 22714537, 28595984, 29301061, 30528433, 32844245, 34032870 and 2 more]; sodium dodecyl sulfate [PMID 31734321]; sotalol [PMID 15342952, 17175557]; sulforaphane [PMID 31838189]; sulindac [PMID 11906190]; sunitinib [PMID 31533062]; tamoxifen [PMID 17175557, 17567588]; tebufenpyrad [PMID 33512557]; temozolomide [PMID 31758290]; tetracycline [PMID 17175557]; thapsigargin [PMID 22378314, 29453283]; thifluzamide [PMID 33512557]; thioridazine [PMID 17175557]; trichostatin A [PMID 26272509, 27188386]; tris(2-butoxyethyl) phosphate [PMID 29024780]; troglitazone [PMID 19140230, 20846491]; tunicamycin [PMID 22378314, 29453283, 32407927, 33545341, 36586010]; urethane [PMID 28818685]; valproic acid [PMID 23179753, 25979313, 27188386, 28001369, 29154799, 30008028]; vorinostat [PMID 27188386]; zidovudine [PMID 15784690]; zimeldine [PMID 15342952, 17175557]; zoledronic acid [PMID 24714768, 25596134].
ASNS is in a complex with RORA.